calcium-independent phospholipase A2
KEGG ortholog K16343
Symbol: PLA2G6, IPLA2
EC: 3.1.1.4

Reactions catalysed
- Phosphatidylcholine + H2O <=> 1-Acyl-sn-glycero-3-phosphocholine + Fatty acid (R01315)
- Phosphatidylcholine + H2O <=> 1-Acyl-sn-glycero-3-phosphocholine + Arachidonate (R01317)
- Phosphatidylethanolamine + H2O <=> 1-Acyl-sn-glycero-3-phosphoethanolamine + Fatty acid (R02053)
- Phosphatidylcholine + H2O <=> 1-Acyl-sn-glycero-3-phosphocholine + Linoleate (R07064)
- O-1-Alk-1-enyl-2-acyl-sn-glycero-3-phosphoethanolamine + H2O <=> 1-(1-Alkenyl)-sn-glycero-3-phosphoethanolamine + Carboxylate (R07379)
- 1-Radyl-2-acyl-sn-glycero-3-phosphocholine + H2O <=> 1-Organyl-2-lyso-sn-glycero-3-phosphocholine + Carboxylate (R07387)
- Phosphatidylcholine + H2O <=> 1-Acyl-sn-glycero-3-phosphocholine + (9Z,12Z,15Z)-Octadecatrienoic acid (R07859)

Pathways
- Glycerophospholipid metabolism (map00564)
- Ether lipid metabolism (map00565)
- Arachidonic acid metabolism (map00590)
- Linoleic acid metabolism (map00591)
- alpha-Linolenic acid metabolism (map00592)
- Metabolic pathways (map01100)
- Biosynthesis of secondary metabolites (map01110)
- Ras signaling pathway (map04014)
- Efferocytosis (map04148)
- Vascular smooth muscle contraction (map04270)
- Fc gamma R-mediated phagocytosis (map04666)
- Inflammatory mediator regulation of TRP channels (map04750)

Diseases
- Parkinson disease (H00057)
- Neurodegeneration with brain iron accumulation (H00833)

Functional classification
- KEGG Orthology (KO) > Brite Hierarchies > Protein families: genetic information processing > Mitochondrial biogenesis
- Enzymes > 3. Hydrolases > 3.1  Acting on ester bonds > 3.1.1  Carboxylic-ester hydrolases > 3.1.1.4  phospholipase A2
- Mitochondrial biogenesis > Mitochondrial quality control factors > Mitophagy factors > Other mitophagy factors

Genes in model organisms
- Homo sapiens (human): PLA2G6
- Mus musculus (house mouse): Pla2g6
- Drosophila melanogaster (fruit fly): iPLA2-VIA
- Caenorhabditis elegans (nematode): ipla-2, ipla-3
- Rattus norvegicus (rat): Pla2g6
- Danio rerio (zebrafish): pla2g6

Cross-references
- GO: 0047499

References
- Larsson PK et al. Multiple splice variants of the human calcium-independent phospholipase A2 and their effect on enzyme activity. J Biol Chem 273:207-14 (1998) PMID:9417066
- Schaloske RH and Dennis EA. The phospholipase A2 superfamily and its group numbering system. Biochim Biophys Acta 1761:1246-59 (2006) doi:10.1016/j.bbalip.2006.07.011
- Lv Z et al. Association between PLA2G6 gene polymorphisms and Parkinson's disease in the Chinese Han population. Parkinsonism Relat Disord 18:641-4 (2012) doi:10.1016/j.parkreldis.2012.02.015
